RND3 (Rho family GTPase 3)
Signalling relations curated in SPIKE. Organism: Homo sapiens.

Member of: Rho GTPases (family)
Interacts with: PLXNB1 (Y2H) [PMID 14732713, 17145710]; SFN [PMID 15778465]